Organism: Staphylococcus aureus (strain USA300)

Member: D-alanine--D-alanyl carrier protein ligase, gene dltA (SAUSA300_0835), UniProt Q2FIE3, EC 6.2.1.54
  holo-[D-alanyl-carrier protein] + D-alanine + ATP = D-alanyl-[D-alanyl-carrier protein] + AMP + diphosphate [RHEA:55132]
  Location: Cytoplasm
  Evidence for the pathway: by sequence model
Member: D-alanyl carrier protein, gene dltC (SAUSA300_0837), UniProt Q2FIE1
  Location: Cytoplasm
  Function: Carrier protein involved in the D-alanylation of lipoteichoic acid (LTA). The loading of thioester-linked D-alanine onto DltC is catalyzed by D-alanine--D-alanyl carrier protein ligase DltA. The DltC-carried D-alanyl group is further transferred to cell membrane phosphatidylglycerol (PG) by forming an ester bond, probably catalyzed by DltD. D-alanylation of LTA plays an important role in modulating the properties of the cell wall in Gram-positive bacteria, influencing the net charge of the cell wall.
  Evidence for the pathway: by sequence model
Member: Proton-coupled antiporter flippase LtaA, gene ltaA (SAUSA300_0917), UniProt Q2FI61
  Location: Cell membrane; Multi-pass membrane protein
  Function: Proton-coupled antiporter flippase that catalyzes the translocation, from the inner to the outer leaflet of the cell membrane, of the lipid-linked disaccharide (anchor-LLD) that anchors lipoteichoic acids (LTA) to the cell membrane.
  Evidence for the pathway: by similarity
Member: Lipoteichoic acid synthase, gene ltaS (SAUSA300_0703), UniProt Q2FIS2, EC 2.7.8.-
  Location: Cell membrane; Multi-pass membrane protein. [Processed glycerol phosphate lipoteichoic acid synthase]: Secreted
  Function: Catalyzes the polymerization of lipoteichoic acid (LTA) polyglycerol phosphate, a reaction that presumably uses phosphatidylglycerol (PG) as substrate. Is required for staphylococcal growth and cell division process (By similarity).

Pathway: lipoteichoic acid biosynthesis (cell wall biogenesis) in Staphylococcus aureus (strain USA300).
